Biosynthetic gene cluster for TDP-desosamine from Streptomyces venezuelae (A)
Radical SAM enzymes in the biosynthesis of sugar-containing natural products☆. Mark W. Ruszczycky, et al. Biochim Biophys Acta. ;1824(11):1231-1244. PMC3438383, F3

Biosynthetic gene cluster for TDP-desosamine from Streptomyces venezuelae (A). Summary of results for the gene knockout experiment to determine the biosynthetic pathway of TDP-desosamine (5) as well as an early mechanistic hypotheses for the deamination reaction of DesII inspired by the mechanisms of the E1/E3 system and lysine 2,3-aminomutase (B). The currently accepted biosynthetic transformations of DesI and DesII (C). See text for additional details.
